Pathway: (R)-pantothenate biosynthesis
Organism: Arthrobacter sp. (strain FB24)

Class: Cofactor biosynthesis

Sub-pathway: (R)-pantoate from 3-methyl-2-oxobutanoate
Step 1 of 2: 3-methyl-2-oxobutanoate hydroxymethyltransferase, gene panB (Arth_1591), UniProt A0JVB5, EC 2.1.2.11
  (6R)-5,10-methylene-5,6,7,8-tetrahydrofolate + 3-methyl-2-oxobutanoate + H2O = 2-dehydropantoate + (6S)-5,6,7,8-tetrahydrofolate [RHEA:11824]
  Cofactors: Mg(2+)
  Location: Cytoplasm
  Evidence for the pathway: by sequence model

Sub-pathway: beta-alanine from L-aspartate
Step 1 of 1: Aspartate 1-decarboxylase, gene panD (Arth_3887), UniProt A0K1U2, EC 4.1.1.11
  L-aspartate + H(+) = beta-alanine + CO2 [RHEA:19497]
  Cofactors: pyruvate
  Location: Cytoplasm
  Function: Catalyzes the pyruvoyl-dependent decarboxylation of aspartate to produce beta-alanine.
  Evidence for the pathway: by sequence model

Sub-pathway: (R)-pantothenate from (R)-pantoate and beta-alanine
Step 1 of 1: Pantothenate synthetase, gene panC (Arth_0160), UniProt A0JR91, EC 6.3.2.1
  (R)-pantoate + beta-alanine + ATP = (R)-pantothenate + AMP + diphosphate + H(+) [RHEA:10912]
  Location: Cytoplasm
  Evidence for the pathway: by sequence model
